# flavin reductase (NADH)
KEGG ortholog K21297
Symbol: ctcQ
EC: 1.5.1.36

Pathways:
* Tetracycline biosynthesis (map00253)
* Biosynthesis of type II polyketide products (map01057)
* Metabolic pathways (map01100)
* Biosynthesis of secondary metabolites (map01110)

Modules:
* Chlortetracycline biosynthesis, pretetramide => chlortetracycline (M00823)

Functional classification:
* KEGG Orthology (KO) > Brite Hierarchies > Protein families: metabolism > Polyketide biosynthesis proteins
* Enzymes > 1. Oxidoreductases > 1.5  Acting on the CH-NH group of donors > 1.5.1  With NAD+ or NADP+ as acceptor > 1.5.1.36  flavin reductase (NADH)
* Polyketide biosynthesis proteins > Polyketide tailoring proteins > Others

Cross-references:
* COG: COG1853
* GO: 0036382

References:
* Zhu T et al. Deciphering and engineering of the final step halogenase for improved chlortetracycline biosynthesis in industrial Streptomyces aureofaciens. Metab Eng 19:69-78 (2013) doi:10.1016/j.ymben.2013.06.003
